A KEGG ortholog group

[Reactions catalysed]
Nopaline + NADP+ + H2O <=> L-Arginine + 2-Oxoglutarate + NADPH + H+ (R00563)

[Pathways]
Arginine and proline metabolism (map00330)
Metabolic pathways (map01100)

[Functional classification]
Enzymes > 1. Oxidoreductases > 1.5  Acting on the CH-NH group of donors > 1.5.1  With NAD+ or NADP+ as acceptor > 1.5.1.19  this ortholog

Name of this ortholog: D-nopaline dehydrogenase
KEGG ortholog K00296
Symbol: nos
EC: 1.5.1.19

[Cross-references]
GO: 0047829
